Organism: Helicobacter pylori (strain ATCC 700392 / 26695) (Campylobacter pylori)

Sub-pathway: 5-amino-1-(5-phospho-D-ribosyl)imidazole-4-carboxamide from 5-amino-1-(5-phospho-D-ribosyl)imidazole-4-carboxylate
Step 2 of 2: Adenylosuccinate lyase, gene purB (HP_1112), UniProt P56468, EC 4.3.2.2
  N(6)-(1,2-dicarboxyethyl)-AMP => fumarate + AMP [RHEA:16853]
  (2S)-2-[5-amino-1-(5-phospho-beta-D-ribosyl)imidazole-4-carboxamido]succinate => 5-amino-1-(5-phospho-beta-D-ribosyl)imidazole-4-carboxamide + fumarate [RHEA:23920]

Sub-pathway: N(1)-(5-phospho-D-ribosyl)glycinamide from 5-phospho-alpha-D-ribose 1-diphosphate
Step 2 of 2: Phosphoribosylamine--glycine ligase, gene purD (HP_1218), UniProt O25817, EC 6.3.4.13
  5-phospho-beta-D-ribosylamine + glycine + ATP = N(1)-(5-phospho-beta-D-ribosyl)glycinamide + ADP + phosphate + H(+) [RHEA:17453]

Pathway: IMP biosynthesis via de novo pathway (purine metabolism) in Helicobacter pylori (strain ATCC 700392 / 26695) (Campylobacter pylori).
